Organism: Leuconostoc mesenteroides subsp. mesenteroides (strain ATCC 8293 / DSM 20343 / BCRC 11652 / CCM 1803 / JCM 6124 / NCDO 523 / NBRC 100496 / NCIMB 8023 / NCTC 12954 / NRRL B-1118 / 37Y)

Sub-pathway: XMP from xanthine
Step 1 of 1: Xanthine phosphoribosyltransferase, gene xpt (LEUM_2059), UniProt Q03UJ4, EC 2.4.2.22
  XMP + diphosphate = xanthine + 5-phospho-alpha-D-ribose 1-diphosphate [RHEA:10800]
  Location: Cytoplasm
  Function: Converts the preformed base xanthine, a product of nucleic acid breakdown, to xanthosine 5'-monophosphate (XMP), so it can be reused for RNA or DNA synthesis.
  Evidence for the pathway: by sequence model

Pathway: XMP biosynthesis via salvage pathway (purine metabolism) in Leuconostoc mesenteroides subsp. mesenteroides (strain ATCC 8293 / DSM 20343 / BCRC 11652 / CCM 1803 / JCM 6124 / NCDO 523 / NBRC 100496 / NCIMB 8023 / NCTC 12954 / NRRL B-1118 / 37Y).
